One subsystem of OptFlux repository model iVS941, a genome-scale metabolic model of Methanosarcina acetivorans C2A: 1 reaction and 1 gene.
The model file names no subsystems; reactions are grouped by the subsystem or pathway that their identifiers have in BiGG, VMH, KEGG or MetaCyc, so a group may be only a fragment of its pathway.

- Formaldehyde + H2O + NAD+ -> Formate + 2 H + Nicotinamide adenine dinucleotide reduced in the cytosol. aldehyde dehydrogenase formaldehyde NAD (EC 1.2.1.46), encoded by MA_RS02185 [MA0417].

Subsystem: Redox Metabolism